Hemin
organism not stated, Comparative Toxicogenomics Database, MeSH D006427

Hemin results in increased activity of protein:
- HMOX1 (PMID 12690112)

Hemin results in increased expression of:
- HMOX1 (PMID 18154739)

Hemin results in decreased expression of protein:
- IREB2 (PMID 12972033)

Interactions in context:
- [Hemin results in increased activity of HMOX1 protein] results in decreased susceptibility to [PDGFA protein binds to PDGFB protein] (PMID 12690112)
- HMOX1 mutant form inhibits the reaction [Hemin results in increased expression of HMOX1] (PMID 18154739)
- Deferoxamine inhibits the reaction [Hemin results in decreased expression of IREB2 protein] (PMID 12972033)
- succinylacetone inhibits the reaction [Hemin results in decreased expression of IREB2 protein] (PMID 12972033)

Effects on cell and tissue processes:
- Hemin results in increased membrane lipid catabolic process, in Erythrocytes, Cell Membrane (PMID 9269580)
- Sulfhydryl Compounds promotes the reaction [Hemin results in increased membrane lipid catabolic process], in Erythrocytes, Cell Membrane (PMID 9269580)
- Vitamin E inhibits the reaction [Hemin results in increased membrane lipid catabolic process], in Erythrocytes, Cell Membrane (PMID 9269580)
